Relations of Homo sapiens RHBDL2 in Comparative Toxicogenomics Database, through Pathway Commons

RHBDL2 is affected by (-)-epigallocatechin 3-gallate [PMID 22079256]; 2,3,7,8-tetrachlorodibenzodioxine [PMID 21632981, 23152189, 26238291]; 2-methylcholine [PMID 21179406]; Lactic Acid [PMID 30851411]; N(alpha)-methyl-L-tryptophan [PMID 31054353]; afimoxifene [PMID 21233418]; aflatoxin B1 [PMID 22100608, 27153756, 30157460]; all-trans-retinoic acid [PMID 23830798]; benzo[a]pyrene [PMID 22228805, 22316170, 26238291, 27901495, 30157460, 32234424]; benzo[e]pyrene [PMID 30157460]; birabresib [PMID 35486664]; bisphenol A [PMID 31601247]; cadmium atom [PMID 35301059]; copper(II) sulfate [PMID 19549813, 19789285]; cyclosporin A [PMID 20106945, 21632981, 25562108]; estrogen [PMID 21233418]; hydrogen peroxide [PMID 21179406]; methapyrilene [PMID 30157460]; permethrin [PMID 37047231]; potassium chromate [PMID 22079256]; propanal [PMID 26079696]; quercetin [PMID 21632981]; silicon dioxide [PMID 25895662]; sodium arsenite [PMID 29301061, 37682722]; sodium dodecyl sulfate [PMID 31734321].
RHBDL2 is affected by urethane [PMID 28818685].